CTP biosynthesis via salvage pathway in Borreliella burgdorferi (strain ZS7) (Borrelia burgdorferi)

Class: Pyrimidine metabolism

Sub-pathway: CTP from cytidine
Step 1 of 3: Uridine kinase, gene udk (BbuZS7_0015), UniProt B7J0V4, EC 2.7.1.48
  uridine + ATP = UMP + ADP + H(+) [RHEA:16825]
  cytidine + ATP = CMP + ADP + H(+) [RHEA:24674]
  Location: Cytoplasm
  Evidence for the pathway: by sequence model
